Myxochromide S1
KEGG compound C15714

## Properties
  Formula: C38H54N6O8
  Exact mass: 722.4003
  Mol weight: 722.8708
  Sequence: 0 FA  1 Thr  2 Leu  3 Ala  5 Ala  6 Gln  (Cyclization: 1-6)
  Type: NRP
  Organism: Stigmatella aurantiaca
  Gene: 0 mchA [UP:Q50JA4]; 1-2 mchB [UP:Q50JA3]; 3-6 mchC [UP:Q50JA2]

## Comment
  1 Thr is modified by N-methyl. (i.e. N-Methylthreonine, MeThr)

## Cross-references
  PubChem: 47205040
  ChEBI: 80044
  NIKKAJI: J2.375.823G
